Control of the EGFR pathway and cell cycle entry by miRNAs
miRNAs versus oncogenes: the power of social networking. Marcos Malumbres. Mol Syst Biol. 2012;8:569-569. PMC3293632, F1

Control of the EGFR pathway and cell cycle entry by miRNAs. The EGF receptor uses several downstream pathways to drive cell cycle progression. Similarly, miRNAs simultaneously modulate several of these downstream pathways to effect cell cycle progression. For instance, miR-124 co-downregulates AKT2, p38MAPK and STAT3 to inhibit the EGFR pathway leading to CDK downregulation, p27Kip1 upregulation and cell cycle inhibition. miR-147 also participates in AKT2 downregulation and simultaneously represses Cyclins (Cyc). These two examples show how a single miRNA can target several components of a signaling pathway and how two miRNAs can co-regulate the same target. These data also suggest the therapeutic value of miR-124 and miR-147 in treating EGFR-dependent tumors. Only a few representative molecules are shown for clarity.

Text mining of the figure suggests these Homo sapiens genes: EGFR, STAT1, STAT3, AKT2, RB1
